Relations of Homo sapiens STAG3 in Comparative Toxicogenomics Database, through Pathway Commons
This database curates links between chemicals and genes. Its gene-to-gene pairs are inferred by rule, often only because both genes are linked to the same chemical, so the cited papers may not show a direct effect.

STAG3 has its expression controlled by INS [PMID 28628672]; NOG [PMID 27188386].
STAG3 has its state changed by CXCL8 [PMID 25435355, 28238931]; HSPA1A [PMID 25435355, 31730894].
STAG3 is affected by 3-isobutyl-1-methyl-7H-xanthine [PMID 28628672]; 4,4'-sulfonyldiphenol [PMID 28628672]; CGP 52608 [PMID 28238834]; aflatoxin B1 [PMID 22100608]; atrazine [PMID 22378314]; benzo[a]pyrene [PMID 17879257, 25435355, 27901495]; bisphenol A [PMID 25181051, 27685785, 32156529]; cisplatin [PMID 27392435]; dexamethasone [PMID 28628672]; dorsomorphin [PMID 27188386]; ethylparaben [PMID 37690743]; indometacin [PMID 28628672]; perfluorooctanoic acid [PMID 36326898]; silicon dioxide [PMID 25895662]; valproic acid [PMID 27188386].
STAG3 is in a complex with RORA.